mogat2 (ZFIN:ZDB-GENE-041010-186)
Organism: Danio rerio
Type: Gene Ontology causal activity model

Annotated activities:
- mogat2 acts causally upstream of or within response to yeast [direct assay: PMID 23947337]